FLT1-FYN complex
Homo sapiens, CORUM

The cytoplasmic tyrosine kinase Src binds to KDR (FLK-1) upon VEGF stimulation, whereas other Src family kinases, such as Fyn and Yes, associate with FLT1 indicating that FYN and YES play important roles in the early steps of VEGF-mediated signaling via FLT1 receptor.

Synonyms: VEGFR1-FYN complex
Functions: angiogenesis; cell surface receptor protein tyrosine kinase signaling pathway; cellular response to vascular endothelial growth factor stimulus; vascular endothelial growth factor signaling pathway; vascular endothelial growth factor binding; vascular endothelial growth factor receptor signaling pathway
Cell line: HUVECs
Purification: anti bait coimmunoprecipitation
Reference: PMID 12509223

Subunits (2):
- FLT1 (fms related receptor tyrosine kinase 1): Vascular endothelial growth factor receptor 1
- FYN (FYN proto-oncogene, Src family tyrosine kinase): Tyrosine-protein kinase Fyn
